Organism: Vibrio shilonii AK1
Source: RegPrecise 3
Regulator type: RNA regulatory element
Size: 1 genes in 1 operons
Method: comparative genomics reconstruction; positions are relative to the first gene's start codon

Regulated operons:
Operon add
  Element: ACAATACCAATCGTT... at -193 (score 71.5)
  add (VSAK1_22104): Adenosine deaminase (EC 3.5.4.4)

Regulon: Purine regulon
Biological process: Purine metabolism
Effector: Guanine; Adenine
Regulator family: RF00167
Regulog: Purine - Vibrionales
